Organism: Synechococcus sp. (strain ATCC 27144 / PCC 6301 / SAUG 1402/1) (Anacystis nidulans)

Member: Glycogen synthase, gene glgA (syc1589_d), UniProt Q5N1P1, EC 2.4.1.21
  [(1->4)-alpha-D-glucosyl](n) + ADP-alpha-D-glucose = [(1->4)-alpha-D-glucosyl](n+1) + ADP + H(+) [RHEA:18189]
  Evidence for the pathway: by sequence model
Member: 1,4-alpha-glucan branching enzyme GlgB, gene glgB (syc0464_c), UniProt Q5N4W5, EC 2.4.1.18
  Transfers a segment of a (1->4)-alpha-D-glucan chain to a primary hydroxy group in a similar glucan chain.
  Function: Catalyzes the formation of the alpha-1,6-glucosidic linkages in glycogen by scission of a 1,4-alpha-linked oligosaccharide from growing alpha-1,4-glucan chains and the subsequent attachment of the oligosaccharide to the alpha-1,6 position.
  Evidence for the pathway: by sequence model
Member: Glucose-1-phosphate adenylyltransferase, gene glgC (syc0921_d), UniProt Q5N3K9, EC 2.7.7.27
  alpha-D-glucose 1-phosphate + ATP + H(+) = ADP-alpha-D-glucose + diphosphate [RHEA:12120]
  Function: Involved in the biosynthesis of ADP-glucose, a building block required for the elongation reactions to produce glycogen. Catalyzes the reaction between ATP and alpha-D-glucose 1-phosphate (G1P) to produce pyrophosphate and ADP-Glc.
  Evidence for the pathway: by sequence model

Pathway: glycogen biosynthesis (glycan biosynthesis) in Synechococcus sp. (strain ATCC 27144 / PCC 6301 / SAUG 1402/1) (Anacystis nidulans).
